# D-chiro-inositol 1-dehydrogenase
EC 1.1.1.369
Class: Oxidoreductases > Acting on the CH-OH group of donors > With NAD+ or NADP+ as acceptor
Systematic name: 1D-chiro-inositol:NAD+ 1-oxidoreductase
Also called: DCI 1-dehydrogenase; IolG

## Reaction
- 1D-chiro-inositol + NAD+ = 2D-2,3,5/4,6-pentahydroxycyclohexanone + NADH + H+

## Reactions in KEGG
- 1D-chiro-Inositol + NAD+ <=> 1-Keto-D-chiro-inositol + NADH + H+ (R09951)

## Substrates
- 1D-chiro-inositol; NAD+

## Products
- 2D-2,3,5/4,6-pentahydroxycyclohexanone; NADH; H+

## Pathways
- Inositol phosphate metabolism (map00562)
- Metabolic pathways (map01100)
- Microbial metabolism in diverse environments (map01120)

## Comment
- The enzyme, found in the bacterium Bacillus subtilis, also catalyses the reaction of EC 1.1.1.18, inositol 2-dehydrogenase, and can also use D-glucose and D-xylose. It shows trace activity with D-ribose and D-fructose [1]. It is part of a myo-inositol/D-chiro-inositol degradation pathway leading to acetyl-CoA.

## Orthologs
- myo-inositol 2-dehydrogenase / D-chiro-inositol 1-dehydrogenase (iolG, K00010)

## History
- EC 1.1.1.369 created 2014

## References
- Ramaley R et al. Purification and properties of Bacillus subtilis inositol dehydrogenase. J Biol Chem 254:7684-90 (1979) PMID:112095
- Yoshida K et al. Genetic modification of Bacillus subtilis for production of D-chiro-inositol, an investigational drug candidate for treatment of type 2 diabetes and polycystic ovary syndrome. Appl Environ Microbiol 72:1310-5 (2006) PMID:16461681
